References for The KX Blood-group Antigen (KXA) Family (TC 2.A.112)
============================================================

Calenda, G., J. Peng, C.M. Redman, Q. Sha, X. Wu, and S. Lee. (2006). Identification of two new members, XPLAC and XTES, of the XK family. Gene 370: 6-16.
Chen, Y.Z., J. Mapes, E.S. Lee, R.R. Skeen-Gaar, and D. Xue. (2013). Caspase-mediated activation of Caenorhabditis elegans CED-8 promotes apoptosis and phosphatidylserine externalization. Nat Commun 4: 2726.
Ho, M., J. Chelly, N. Carter, A. Danek, P. Crocker, and A.P. Monaco. (1994). Isolation of the gene for McLeod syndrome that encodes a novel membrane transport protein. Cell 77: 869-880.
Jung, H.H., A. Danek, and B.M. Frey. (2007). McLeod syndrome: a neurohaematological disorder. Vox Sang 93: 112-121.
Lee, S., D. Russo, and C. Redman. (2000). Functional and structural aspects of the Kell blood group system. Transfus Med Rev 14: 93-103.
Peng, J., C.M. Redman, X. Wu, X. Song, R.H. Walker, C.M. Westhoff, and S. Lee. (2007). Insights into extensive deletions around the XK locus associated with McLeod phenotype and characterization of two novel cases. Gene 392: 142-150.
Sebinelli, H.G., C. Syska, A. Čopič, and G. Lenoir. (2024). Established and emerging players in phospholipid scrambling: A structural perspective. Biochimie 227: 111-122.
Sivagnanam, U., S.K. Palanirajan, and S.N. Gummadi. (2017). The role of human phospholipid scramblases in apoptosis: An overview. Biochim. Biophys. Acta. 1864: 2261-2271.
Suzuki, J. and S. Nagata. (2014). Phospholipid scrambling on the plasma membrane. Methods Enzymol 544: 381-393.
Suzuki, J., D.P. Denning, E. Imanishi, H.R. Horvitz, and S. Nagata. (2013). Xk-related protein 8 and CED-8 promote phosphatidylserine exposure in apoptotic cells. Science 341: 403-406.
Suzuki, J., E. Imanishi, and S. Nagata. (2014). Exposure of phosphatidylserine by Xk-related protein family members during apoptosis. J. Biol. Chem. 289: 30257-30267.
Suzuki, J., E. Imanishi, and S. Nagata. (2016). Xkr8 phospholipid scrambling complex in apoptotic phosphatidylserine exposure. Proc. Natl. Acad. Sci. USA 113: 9509-9514.
Zhang, P., M. Maruoka, R. Suzuki, H. Katani, Y. Dou, D.M. Packwood, H. Kosako, M. Tanaka, and J. Suzuki. (2023). Extracellular calcium functions as a molecular glue for transmembrane helices to activate the scramblase Xkr4. Nat Commun 14: 5592.